# hsa-miR-224-3p

Organism: Homo sapiens
Source: miRTarBase
Content: experimentally tested microRNA to target interactions; genes are those of the organism named

Repressed targets with strong evidence (7):
- NORAD (non-coding RNA activated by DNA damage): Luciferase reporter assay, Western blotting, qRT-PCR, Immunoprecipitaion (IP), Flow cytometry, Immunocytochemistry (ICC) (site CuUGGACAUUUUCACACACCAUUUu//CuguiGUUAUGUAUCUAUACCAUUUa); PMID 34893064
- SMAD4 (SMAD family member 4): Luciferase reporter assay, Western blotting, Northern blotting, Immunoprecipitaion (IP), Immunohistochemistry (IHC), qRT-PCR, In situ hybridization; PMID 33172486
- ATG5 (autophagy related 5): dual-luciferase reporter assay, Western blot, Immunohistochemistry (site ACCATTT, AGTCTGT); PMID 26536662
- FUT4 (fucosyltransferase 4): Luciferase reporter assay, qRT-PCR, Western blot, Immunohistochemistry; PMID 26701615
- RB1CC1 (RB1 inducible coiled-coil 1): dual-luciferase reporter assay, Western blot, Immunohistochemistry (site ACCATTT, AGTCTGT); Luciferase reporter assay (site GAGUCUGUGCUACUAACCAUUUC); PMID 26536662, 27615604
- MTDH (metadherin): Luciferase reporter assay, Western blotting, qRT-PCR, Immunoprecipitaion (IP), Immunohistochemistry (IHC), Flow cytometry (site ugugugagauguuucacaatuu); PMID 34893064
- LDLR (low density lipoprotein receptor): Luciferase reporter assay, Western blotting, Immunofluorescence; PMID 32528976

Weak evidence from HITS-CLIP, PMID 19536157 (4):
- CAPRIN1 (cell cycle associated protein 1)
- COBLL1 (cordon-bleu WH2 repeat protein like 1)
- PRRC1 (proline rich coiled-coil 1)
- VIL1 (villin 1)

Weak evidence from HITS-CLIP, PMID 23313552 (12):
MON2 RSRC1 SPIN4 ZNF185 RPF2 DCTN6 APP TOR1AIP1 BCAR1 RTN3 DNAJC28 CARD8

Weak evidence from HITS-CLIP, PMID 23824327 (4):
F11R, KLHL25, TMEM59, LCTL

Weak evidence from HITS-CLIP, PMID 27418678 (2):
FFAR2 RAB3IP

Weak evidence from PAR-CLIP, PMID 20371350 (7):
SLC23A1 SSBP4 SCML2 PHAX QSER1 FZD1 CTDSP1

Weak evidence from PAR-CLIP, PMID 21572407 (23):
- AKAP1 (A-kinase anchoring protein 1)
- ANXA5 (annexin A5)
- BZW1 (basic leucine zipper and W2 domains 1)
- CCDC127 (coiled-coil domain containing 127)
- CCSER2 (coiled-coil serine rich protein 2)
- EGLN1 (egl-9 family hypoxia inducible factor 1)
- EVI5L (ecotropic viral integration site 5 like)
- FEM1B (fem-1 homolog B)
- GGA3 (golgi associated, gamma adaptin ear containing, ARF binding protein 3)
- IGF1R (insulin like growth factor 1 receptor)
- KLHL15 (kelch like family member 15)
- MOAP1 (modulator of apoptosis 1)
- NETO2 (neuropilin and tolloid like 2)
- NUCLEOLIN (nucleolin multifunctional protein)
- PPP2CA (protein phosphatase 2 catalytic subunit alpha)
- RREB1 (ras responsive element binding protein 1)
- SEC63 (SEC63 protein translocation regulator)
- SPCS3 (signal peptidase complex subunit 3)
- SYNM (synemin)
- TPD52 (tumor protein D52)
- YARS1 (tyrosyl-tRNA synthetase 1)
- ZNF275 (zinc finger protein 275)
- ZNF850 (zinc finger protein 850)

Weak evidence from PAR-CLIP, PMID 22012620 (10):
- FAT3 (FAT atypical cadherin 3)
- FRK (fyn related Src family tyrosine kinase)
- GPATCH11 (G-patch domain containing 11)
- LDHD (lactate dehydrogenase D)
- MDM2 (MDM2 proto-oncogene)
- MKKS (MKKS centrosomal shuttling protein)
- PFN1 (profilin 1)
- SRARP (steroid receptor associated and regulated protein)
- TAF1D (TATA-box binding protein associated factor, RNA polymerase I subunit D)
- ZNF256 (zinc finger protein 256)

Weak evidence from PAR-CLIP, PMID 22100165 (3):
NDNF, NYAP2, SLC35A1

Weak evidence from PAR-CLIP, PMID 22291592 (1):
ELAVL1

Weak evidence from PAR-CLIP, PMID 23446348 (11):
CREBRF, CSTF1, DCTN4, DYRK1A, E2F3, JMY, MOB1B, ODF2L, SHMT1, TOR1B, UBE2N

Weak evidence from PAR-CLIP, PMID 23592263 (19):
FEM1C, DHX33, CPS1, TMBIM4, FHIP2A, PSMA7, CHML, MORF4L2, MEF2D, TXLNA, SMKR1, FIGN, PCSK2, ZNF460, SPNS1, ZNF85, ZNF12, SLC39A9, LHPP

Weak evidence from PAR-CLIP, PMID 24398324 (4):
- GRB2 (growth factor receptor bound protein 2)
- PARD6B (par-6 family cell polarity regulator beta)
- PLEKHF2 (pleckstrin homology and FYVE domain containing 2)
- ZNF606 (zinc finger protein 606)

Weak evidence from PAR-CLIP, PMID 26701625 (3):
- CLDN4 (claudin 4)
- LMNB2 (lamin B2)
- TNPO2 (transportin 2)

Weak evidence from PAR-CLIP, PMID 27292025 (8):
CAMK2N1, DNAJB4, FOXK2, H2BC7, IFNLR1, PLAGL2, RNF40, YWHAZ
